# Nafoxidine
KEGG compound C14212

Properties
  Formula: C29H31NO2
  Exact mass: 425.2355
  Mol weight: 425.56

Cross-references
  CAS: 1845-11-0
  PubChem: 7847022
  ChEBI: 34881
  J-GLOBAL: J7.793C
